iso-bile acids biosynthesis I (MetaCyc pathway; reactions matched in BKMS-react)

1. lithocholate + NAD+ = 3-oxo-5beta-cholan-24-oate + NADH + H+
   enzyme: indanol dehydrogenase (EC 1.1.1.112) [Homo sapiens AKR1C1, AKR1C2]; 3alpha-hydroxysteroid 3-dehydrogenase (Re-specific) (EC 1.1.1.213); 3alpha(17beta)-hydroxysteroid dehydrogenase (NAD+) (EC 1.1.1.239) [Homo sapiens AKR1C3, HSD17B2, HSD17B8, HSD17B6, HSD17B10; Mus musculus Hsd17b2, Hsd17b8, Hsd17b6, Hsd17b10]; 3alpha-hydroxysteroid 3-dehydrogenase (Si-specific) (EC 1.1.1.50); 3alpha-hydroxycholanate dehydrogenase (NAD+) (EC 1.1.1.52)
   note: NADP+ (see R11145); natural substrates
   ids: KEGG R04139; MetaCyc 1.1.1.52-RXN; SABIO-RK 3860; BRENDA BR29316
2. isolithocholate + NAD+ = 3-oxo-5beta-cholan-24-oate + NADH + H+
   enzyme: alcohol dehydrogenase (EC 1.1.1.1) [Homo sapiens ADH1A, ADH1B, ADH1C, ADH6, ADH7, ADH5; Mus musculus Adh1, Adh7, Adh5; Saccharomyces cerevisiae S288C ADH1, ADH2, ADH3, ADH4, ADH5, SFA1; Escherichia coli K-12 yiaY, adhE, adhP, eutG, frmA; Arabidopsis thaliana ADH1, At1g22430, At1g22440, At1g32780, At1g64710, At4g22110, At5g24760, At5g42250, ADH2]; 3beta-hydroxycholanate 3-dehydrogenase (NAD+) (EC 1.1.1.391)
   note: natural substrates
   ids: MetaCyc RXN-17409; SABIO-RK 10110; BRENDA BR51557
3. deoxycholic acid + NAD+ = 12alpha-hydroxy-3-oxo-5beta-cholan-24-oic acid + NADH + H+
   enzyme:  (EC 1.1.1); 3alpha-hydroxysteroid 3-dehydrogenase (Re-specific) (EC 1.1.1.213); 3beta-hydroxysteroid 3-dehydrogenase (EC 1.1.1.270) [Homo sapiens HSD3B1, AKR1C1, HSD17B7, DHRS11; Mus musculus Hsd3b1, Hsd3b4, Hsd3b5, Hsd17b7, Dhrs11; Saccharomyces cerevisiae S288C ERG27]; 3alpha-hydroxycholanate dehydrogenase (NADP+) (EC 1.1.1.392); 3alpha-hydroxysteroid 3-dehydrogenase (Si-specific) (EC 1.1.1.50); 3alpha-hydroxycholanate dehydrogenase (NAD+) (EC 1.1.1.52)
   note: natural substrates
   ids: MetaCyc RXN-17396,RXN-21337_WOP; BRENDA BS188317
4. 12alpha-hydroxy-3-oxo-5-beta-cholan-24-oic acid + NADH + H+ = 3beta,12alpha-dihydroxy-5-beta-cholan-24-oic acid + NAD+
   enzyme: 3beta-hydroxysteroid 3-dehydrogenase (EC 1.1.1.270) [Homo sapiens HSD3B1, AKR1C1, HSD17B7, DHRS11; Mus musculus Hsd3b1, Hsd3b4, Hsd3b5, Hsd17b7, Dhrs11; Saccharomyces cerevisiae S288C ERG27]; 3beta-hydroxycholanate 3-dehydrogenase (NAD+) (EC 1.1.1.391)
   note: natural substrates
   ids: MetaCyc RXN-17397; BRENDA BS434503,BS459046_WOP
Gene names in square brackets are Swiss-Prot proteins with that EC number.